enviPath rule 2-Oxopent-4-enoate derivative + 1-Methyl-2-oxo derivative > Pyruvate derivative + Acetaldehyde or Ketone + Acetate + RH: [#8-:5]-[#6:6](=[O:8])-[#6:7](=[O:9])-[#6:3]!@-[#6:1](-[*:10])=[#6:2]>>[#6:3]-[#6:7](=[O:9])-[#6:6](-[#8-:5])=[O:8].[#6:2]-[#6:1](-[*:10])=O

[#8-:5]-[#6:6](=[O:8])-[#6:7](=[O:9])-[#6:3]!@-[#6:1](-[*:10])=[#6:2]
[#6:3]-[#6:7](=[O:9])-[#6:6](-[#8-:5])=[O:8].[#6:2]-[#6:1](-[*:10])=O